PAIP2B
Organism: Homo sapiens
Identifier: Q9ULR5
Protein name: Polyadenylate-binding protein-interacting protein 2B

Regulation collected from pathway and interaction resources:
Binding partners, no direction known: PABPC1 [ELM, HINT, HPRD, LMPID, Lit-BM-17; PMID 16804161, 33961781]

Intercellular roles and location: intracellular